MNXR146578: oxidized thioredoxin peroxisomal transport via diffusion

Reaction: trdox (MNXM729079) [side 1] = trdox (MNXM729079) [side 2]
Mass and charge balanced. Transport between compartments.

The same reaction in each source database:
- ModelSEED rxn13406 (oxidized thioredoxin peroxisomal transport via diffusion; TRDOXtp; oxidized thioredoxin transport via diffusion): trdox [inside] = trdox [outside]
- ModelSEED rxn33162 (TR_met1021_c_r; oxidized thioredoxin transport via diffusion): trdox [inside] = trdox [outside]
